MNXR194656: reaction in the MetaNetX namespace

Reaction: 3 reduced [NADPH--hemoprotein reductase] + stellata-2,6,19-triene + 3 O2 = 3 oxidized [NADPH--hemoprotein reductase] + stellatate + 4 H2O
Not balanced or not checked.
Compounds:
- reduced [NADPH--hemoprotein reductase] (MNXM1090405; rheaG:11964)
- stellata-2,6,19-triene (MNXM165160; chebi:138048), C25H40, charge 0, SMILES C=C(C)[C@H]1CC[C@]2(C)[C@@H]1CC[C@]1(C)C/C=C(\C)CC/C=C(\C)CC[C@H]12
- O2 (MNXM735438; chebi:15379), O2, charge 0, SMILES O=O
- oxidized [NADPH--hemoprotein reductase] (MNXM1090406; rheaG:11965)
- stellatate (MNXM169134; chebi:167454), C25H37O2, charge -1, SMILES C=C(C)[C@H]1CC[C@]2(C)[C@@H]1CC[C@]1(C)C/C=C(\C(=O)[O-])CC/C=C(\C)CC[C@H]12
- H2O (WATER; mnx:WATER), H2O, charge 0, SMILES [H]O[H]

The same reaction in each source database:
- Rhea 66712: stellata-2,6,19-triene + 3 reduced [NADPH--hemoprotein reductase] + 3 O2 = stellatate + 3 oxidized [NADPH--hemoprotein reductase] + 4 H2O + 4 H(+)
